Organism: Thermosipho melanesiensis (strain DSM 12029 / CIP 104789 / BI429)

Sub-pathway: N-formimidoyl-L-glutamate from L-histidine
Step 2 of 3: Urocanate hydratase, gene hutU (Tmel_1893), UniProt A6LP75, EC 4.2.1.49
  4-imidazolone-5-propanoate = trans-urocanate + H2O [RHEA:13101]
  Cofactors: NAD(+)
  Location: Cytoplasm
  Function: Catalyzes the conversion of urocanate to 4-imidazolone-5-propionate.
  Evidence for the pathway: by sequence model

Pathway: L-histidine degradation into L-glutamate (amino-acid degradation) in Thermosipho melanesiensis (strain DSM 12029 / CIP 104789 / BI429).
